Organism: Homo sapiens
Source: CollecTRI2
Regulator class: other regulator or complex
Content: signed links from curated resources and from text mining of abstracts (ExTRI2); counts in brackets are statements of an increase or a decrease

Activated targets (1):
- BAX (BCL2 associated X, apoptosis regulator): SIGNOR (2 up, 0 down); PMID 30283340

Repressed targets (5):
- CCND2 (cyclin D2): SIGNOR (0 up, 3 down); PMID 30283340
- CCNE2 (cyclin E2): SIGNOR (0 up, 3 down); PMID 30283340
- CCND1 (cyclin D1): SIGNOR (0 up, 3 down); PMID 30283340
- CCNE1 (cyclin E1): SIGNOR (0 up, 3 down); PMID 30283340
- BCL2 (BCL2 apoptosis regulator): SIGNOR (0 up, 3 down); PMID 30283340

Regulator: MYCT1 (MYC target 1)
